Selenoamino acid metabolism in an organism that the file does not name
Subsystem of OptFlux repository model iLB1027, a genome-scale metabolic model of an organism that the file does not name. It holds 4 reactions and 4 genes.
The model file names no subsystems; reactions are grouped by the subsystem or pathway that their identifiers have in BiGG, VMH, KEGG or MetaCyc, so a group may be only a fragment of its pathway.

reaction | equation | compartment | EC | gene rule | PMID
SELCYSLY2_c: Selenocysteine reductase | Pyridoxine phosphate + L-Selenocysteine => H+ + Hydrogen selenide + Pyridoxal phosphate + L-Alanine | cytoplasm | - | G_308847 | -
SLDK_c: Selenide, water dikinase | ATP + Hydrogen selenide + H2O => AMP + Selenophosphate + Phosphate | cytoplasm | 2.7.9.3 | G_302931 | -
SECYSTL_c: Selenocysteine-tRNA ligase | ATP + L-Serine + tRNA(Sec) => AMP + Diphosphate + L-Seryl-tRNA(Sec) | cytoplasm | 6.1.1.11 | G_301115 | -
SEAHCYSHYD_c: Se-Adenosylselenohomocysteine hydrolase | Se-Adenosyl-L-selenohomocysteine + H2O <=> Selenohomocysteine + Adenosine | cytoplasm | 3.3.1.1 | G_305385 | -